MNXR114011: L-2,4-diketo-3-deoxyrhamnoate hydrolase

Reaction: 2,4-didehydro-3-deoxy-L-rhamnonate + H2O = (S)-lactate + H(+) + pyruvate
Mass and charge balanced.
Compounds:
- 2,4-didehydro-3-deoxy-L-rhamnonate (MNXM12042; chebi:131847), C6H7O5, charge -1, SMILES C[C@H](O)C(=O)CC(=O)C(=O)[O-]
- H2O (WATER; mnx:WATER), H2O, charge 0, SMILES [H]O[H]
- (S)-lactate (MNXM1371363; chebi:16651), C3H5O3, charge -1, SMILES C[C@H](O)C(=O)[O-]
- H(+) (MNXM1; mnx:PROTON), H, charge 1, SMILES [H+]
- pyruvate (MNXM23; chebi:15361), C3H3O3, charge -1, SMILES CC(=O)C(=O)[O-]
EC numbers: 3.7.1.26 (2,4-didehydro-3-deoxy-L-rhamnonate hydrolase)

The same reaction in each source database:
- KEGG R10691: 2,4-Diketo-3-deoxy-L-fuconate + H2O <=> (S)-Lactate + Pyruvate
- MetaCyc RXN-12096: 2,4-didehydro-3-deoxy-L-fuconate + H2O => pyruvate + (S)-lactate + H+
- Rhea 62376: 2,4-didehydro-3-deoxy-L-rhamnonate + H2O = (S)-lactate + pyruvate + H(+)
- ModelSEED rxn22386 (L-2,4-diketo-3-deoxyrhamnoate hydrolase; RXN-12096.c): H2O + L-2,4-diketo-3-deoxyrhamnonate = Pyruvate + H+ + L-Lactate
